Regulated operon: fbp
Species: Bacillus subtilis 168
Database: DBTBS 4.1

Genes
Genes Synonyms Direction Genome position Function COG ID
fbp yydE + 4128029..4130044 COG3855G

Operon evidence: Northern blotting (2.4 kb transcript); upstream and downstream genes are on the opposite strand
Reference: Fujita Y, et al. (1998), BSORF
Comments: Another putative terminator was found close to the stop codon; however, its location does not agree well with the Northern blotting result.

Promoters

Binding factor Regulation Location Absolute position Binding seq.(cis-element) Experimental evidence
SigA Promoter -46:+5 4127978..4128028 GTTTTAATTGTCTCTAAAAGCAGTTATGCGGTACTATCATATAAAGGTCCA Fujita Y, et al. (1998): PE

Terminator

Terminator sequence Absolute position Position from stop codon Free energy [kcal/mol] Downstream of
AAAAAAAGTCCATTCTATATAACTCTCGCTAGGGTGGACCTTTTTCAACATTCAA
       >>>>>>>>>>            <<<<<<<<<<
4130345..4130376
301..332
-13.8
fbp
